Ehbp1 (MGI:MGI:2667252)
GO-CAM causal activity model. Organism: Mus musculus.

Annotated activities:
- Ehbp1 has protein binding; input Ehd1 [physical interaction: PMID 15247266]